Aldh1l1 (MGI:MGI:1340024)
GO-CAM causal activity model. Organism: Mus musculus.

Annotated activities:
- Aldh1l1 has protein binding; input Rabl2; occurs in testis [PMID 23055941]
Other statements:
- Aldh1l1 (located in mitochondrion) [PMID 18614015]